Pathway figure: Indirect and direct effects seen by meformin in a preoperative window study in obese endometrial cancer patients
Paper: Antiproliferative and metabolic effects of metformin in a preoperative window clinical trial for endometrial cancer. Kevin M Schuler, et al. Cancer Med. 2015 Feb;4(2):161-173. PMC4329001, F6
Possible Homo sapiens genes, matched automatically to the figure's text: FAS, FASN, POU2F1, SLC22A1, STK11, PRKAA1, PRKAA2, PRKAB1, PRKAB2, PRKAG1, PRKAG2, PRKAG3, PCK2, G6PC1, G6PC2, G6PC3, MTOR

Caption: Indirect and direct effects seen by meformin in a preoperative window study in obese endometrial cancer patients. Metformin treatment resulted in a systemic decrease in serum glucose and enhanced lipolysis coupled with inhibition of the mTOR pathway and increased fatty acid oxidation and glycogen synthesis in the endometrial tumor cells themselves. These effects were more pronounced in responders versus nonresponders to metformin treatment.
